An enzyme

Reaction
Hydrolysis of polypeptides, preferably at -Xaa!Arg-Lys-, and less commonly at -Arg!Arg-Xaa-, in which Xaa is not Arg or Lys

Name of this enzyme: nardilysin
EC 3.4.24.61
Class: Hydrolases > Acting on peptide bonds (peptidases) > Metalloendopeptidases
Also called: N-arginine dibasic convertase; NRD-convertase

Comment
Enzyme of 133 kDa from rat brain and testis. A homologue of pitrilysin containing the His-Phe-Leu-Glu-His zinc-binding sequence, and a highly acidic stretch of 71 residues. Unusually for a metalloendopeptidase, inhibited by bestatin, amastatin and N-ethylmaleimide. In peptidase family M16 (pitrilysin family)

Orthologs
nardilysin (NRD1, K01411): human NRDC; Arabidopsis AT1G06900

History
EC 3.4.24.61 created 1995

References
Gomez S et al. The somatostatin-28 convertase of rat brain cortex is associated with secretory granule membranes. J Biol Chem 260:10541-5 (1985) PMID:3897221
Gluschankof P et al. Enzymes that process somatostatin precursors. A novel endoprotease that cleaves before the arginine-lysine doublet is involved in somatostatin-28 convertase activity of rat brain cortex. J Biol Chem 262:9615-20 (1987) PMID:2885328
Chesneau V et al. Isolation and characterization of a dibasic selective metalloendopeptidase from rat testes that cleaves at the amino terminus of arginine residues. J Biol Chem 269:2056-61 (1994) PMID:8294457
Pierotti AR et al. N-arginine dibasic convertase, a metalloendopeptidase as a prototype of a class of processing enzymes. Proc Natl Acad Sci U S A 91:6078-82 (1994) PMID:8016118
